tRNA (adenine57-N1/adenine58-N1)-methyltransferase
EC 2.1.1.219
Class: Transferases > Transferring one-carbon groups > Methyltransferases
Systematic name: S-adenosyl-L-methionine:tRNA (adenine57/adenine58-N1)-methyltransferase
Also called: TrmI; PabTrmI; AqTrmI; MtTrmI

Reaction:
* 2 S-adenosyl-L-methionine + adenine57/adenine58 in tRNA = 2 S-adenosyl-L-homocysteine + N1-methyladenine57/N1-methyladenine58 in tRNA

Substrates:
* S-adenosyl-L-methionine; adenine57/adenine58 in tRNA

Products:
* S-adenosyl-L-homocysteine; N1-methyladenine57/N1-methyladenine58 in tRNA

Comment:
* The enzyme catalyses the formation of N1-methyladenine at two adjacent positions (57 and 58) in the T-loop of certain tRNAs (e.g. tRNAAsp). Methyladenosine at position 57 is an obligatory intermediate for the synthesis of methylinosine, which is commonly found at position 57 of archaeal tRNAs.

Orthologs:
* tRNA (adenine57-N1/adenine58-N1)-methyltransferase catalytic subunit (TRM61, GCD14, K07442): human TRMT61A, TRMT61B; budding yeast GCD14; Arabidopsis AT5G14600

History:
* EC 2.1.1.219 created 2011 (EC 2.1.1.36 created 1972, part transferred 2011 to EC 2.1.1.219)

References:
* Roovers M et al. A primordial RNA modification enzyme: the case of tRNA (m1A) methyltransferase. Nucleic Acids Res 32:465-76 (2004) PMID:14739239
* Guelorget A et al. Insights into the hyperthermostability and unusual region-specificity of archaeal Pyrococcus abyssi tRNA m1A57/58 methyltransferase. Nucleic Acids Res 38:6206-18 (2010) PMID:20483913
